A biochemical reaction

Equation:
(3S,22S)-2,3:22,23-Diepoxy-2,3,22,23-tetrahydrosqualene <=> Pre-alpha-onocerin

Compounds:
(3S,22S)-2,3:22,23-Diepoxy-2,3,22,23-tetrahydrosqualene (C21732, C30H50O2)
Pre-alpha-onocerin (C21733, C30H50O2)

The reaction described above: (3S,22S)-2,3:22,23-diepoxy-2,3,22,23-tetrahydrosqualene mutase (cyclizing, pre-alpha-onocerin-forming)
KEGG reaction R11867

Enzymes:
pre-alpha-onocerin synthase (EC 5.4.99.65)

Cross-references:
RHEA: 54667
